Reaction: 2-Phospho-D-glycerate <-> Phosphoenolpyruvate + H2O (SABIO-RK) (part 4 of 4)

Saccharomyces cerevisiae: phosphopyruvate hydratase (EC 4.2.1.11), ENO2 (P00925), ENO1 (P00924). Source: Metal ion specificity at the catalytic site of yeast enolase (PMID 1536858).
  2-Phospho-D-glycerate => Phosphoenolpyruvate + H2O; activated by Mg2+; pH 7.5, 22 °C; Vmax 0.002217 katal g^-1, Km(Mg2+) 8.3e-05 ± 6e-06 M, concentration(2-Phospho-D-glycerate) 0.002 M, concentration(Mg2+) 0 to 0.0002 M
  2-Phospho-D-glycerate => Phosphoenolpyruvate + H2O; activated by Zn2+; pH 7.5, 22 °C; concentration(Zn2+) 0 to 0.0001 M, Vmax 0.0005083 katal g^-1, Km(Zn2+) 3e-06 ± 1e-06 M, concentration(2-Phospho-D-glycerate) 0.002 M
  2-Phospho-D-glycerate => Phosphoenolpyruvate + H2O; activated by Zn2+, Mg2+; pH 7.5, 22 °C; concentration(Zn2+) 1e-06 to 5e-05 M, concentration(Mg2+) 0.0001 M, Km(Zn2+) 5e-06 ± 2e-06 M, Vmax 0.000235 katal g^-1, concentration(2-Phospho-D-glycerate) 0.002 M
  2-Phospho-D-glycerate => Phosphoenolpyruvate + H2O; activated by Mg2+; pH 6.8, 22 °C; concentration(2-Phospho-D-glycerate) 0.002 M, Km(Mg2+) 0.000909 ± 5e-05 M, concentration(Mg2+) 0 to 0.002 M, Vmax 0.0008517 katal g^-1
  2-Phospho-D-glycerate => H2O + Phosphoenolpyruvate; activated by Mn2+; pH 6.8, 22 °C; concentration(2-Phospho-D-glycerate) 0.002 M, Vmax 0.0003167 katal g^-1, concentration(Mn2+) 0 to 0.002 M, Km(Mn2+) 9e-06 ± 3e-06 M
  2-Phospho-D-glycerate => H2O + Phosphoenolpyruvate; activated by Zn2+; pH 6.8, 22 °C; Km(Zn2+) 3e-06 ± 1e-06 M, concentration(2-Phospho-D-glycerate) 0.002 M, Vmax 0.00031 katal g^-1, concentration(Zn2+) 0 to 0.002 M
  2-Phospho-D-glycerate => Phosphoenolpyruvate + H2O; activated by Zn2+, Mg2+; pH 6.8, 22 °C; concentration(2-Phospho-D-glycerate) 0.002 M, Vmax 0.0002033 katal g^-1, concentration(Zn2+) 0 to 0.0005 M, concentration(Mg2+) 0.001 M, Km(Zn2+) 2e-06 ± 1e-06 M
  2-Phospho-D-glycerate => H2O + Phosphoenolpyruvate; activated by Zn2+; pH 5.8, 22 °C; Vmax 9.1e-05 katal g^-1, concentration(Zn2+) 0 to 0.01 M, concentration(2-Phospho-D-glycerate) 0.002 M, Km(Zn2+) 4e-06 ± 2e-06 M
  2-Phospho-D-glycerate => Phosphoenolpyruvate + H2O; activated by Mg2+, Zn2+; pH 5.8, 22 °C; concentration(2-Phospho-D-glycerate) 0.002 M, concentration(Mg2+) 0.0035 M, Vmax 4.817e-05 katal g^-1, concentration(Zn2+) 0 to 0.004 M, Km(Zn2+) 9e-06 ± 2e-06 M
  2-Phospho-D-glycerate => H2O + Phosphoenolpyruvate; activated by Cu2+; pH 7.5, 22 °C; Km(Cu2+) 3e-06 M, concentration(2-Phospho-D-glycerate) 0.002 M, concentration(Cu2+) 0 to 0.0002 M
  2-Phospho-D-glycerate => H2O + Phosphoenolpyruvate; activated by Mg2+, Cu2+; pH 7.5, 22 °C; Km(Cu2+) 5e-06 M, concentration(Cu2+) 0 to 5e-05 M, concentration(Mg2+) 0.0001 M, concentration(2-Phospho-D-glycerate) 0.002 M
Saccharomyces cerevisiae: phosphopyruvate hydratase (EC 4.2.1.11), ENO2 (P00925), ENO1 (P00924). Source: The inhibition of yeast enolase by Li+ and Na+1 (PMID 2178554).
  2-Phospho-D-glycerate => Phosphoenolpyruvate + H2O; activated by Mg2+; inhibited by Na+; rate law Inhibition; pH 7.1, 25 °C; concentration(2-Phospho-D-glycerate) 0 to 0.001 M, concentration(Mg2+) 0.001 M, concentration(Na+) 0.025 M, Km(2-Phospho-D-glycerate) 1.8e-05 M, IC50(Na+) 0.026 M
Saccharomyces cerevisiae: phosphopyruvate hydratase (EC 4.2.1.11), ENO2 (P00925), ENO1 (P00924). Source: Magnesium ion requirements for yeast enolase activity (PMID 332224).
  2-Phospho-D-glycerate => H2O + Phosphoenolpyruvate; cofactor Mg2+; pH 7.5, 25 °C; concentration(Mg2+) 0 to 0.001 M, Km(2-Phospho-D-glycerate) 0.00014 M, concentration(unknown compound) 1.6e-08 to 5.6e-08 M, concentration(2-Phospho-D-glycerate) 5e-06 to 0.001 M, Vmax 280 s^-1
Saccharomyces cerevisiae: phosphopyruvate hydratase (EC 4.2.1.11), ENO2 (P00925), ENO1 (P00924). Source: Divalent cation and pH dependent primary isotope effects in the enolase reaction (PMID 4581789).
  2-Phospho-D-glycerate => H2O + Phosphoenolpyruvate; rate law Michaelis-Menten; pH 7.81, 30 °C; Km(2-Phospho-D-glycerate) 5.7e-05 M, concentration(2-Phospho-D-glycerate) 2.5e-05 to 0.004 M, Vmax 0.0057, concentration(unknown compound) 0.0009 mg/ml
Saccharomyces cerevisiae: phosphopyruvate hydratase (EC 4.2.1.11), ENO2 (P00925), ENO1 (P00924). Source: Kinetic studies on the activation of yeast enolase by divalent cations (PMID 5353098).
  H2O + Phosphoenolpyruvate => 2-Phospho-D-glycerate; activated by Mg2+; rate law Random Bi Bi; pH 7.5, 30 °C; concentration(Mg2+) 0.0005 to 0.002 M, Kd(Mg2+) 0.000538 to 0.000548 M, Km(Phosphoenolpyruvate) 0.0002 to 0.00022 M, concentration(Phosphoenolpyruvate) 0.000157 to 0.00088 M
  H2O + Phosphoenolpyruvate => 2-Phospho-D-glycerate; activated by Mn2+; rate law Random Bi Bi; pH 7.5, 30 °C; concentration(Phosphoenolpyruvate) 7.5e-05 to 0.00111 M, Kd(Mn2+) 4.3e-06 to 5.2e-06 M, concentration(Mn2+) 0 to 1e-05 M, Km(Phosphoenolpyruvate) 0.000124 M
Saccharomyces cerevisiae: phosphopyruvate hydratase (EC 4.2.1.11), ENO2 (P00925), ENO1 (P00924). Source: Stereoselective interactions of phosphoenolpyruvate analogues with phosphoenolpyruvate-utilizing enzymes (PMID 5484464).
  2-Phospho-D-glycerate => H2O + Phosphoenolpyruvate; inhibited by L-Phospholactate; rate law Competitive inhibition; pH 7.5, 30 °C; Ki(L-Phospholactate) 9.1e-05 ± 1.1e-05 M, Km(2-Phospho-D-glycerate) 6.4e-06 ± 8e-07 M
  2-Phospho-D-glycerate => Phosphoenolpyruvate + H2O; inhibited by D-Phospholactate; rate law Competitive inhibition; pH 7.5, 25 °C; Km(2-Phospho-D-glycerate) 6.7e-06 ± 7e-07 M, Ki(D-Phospholactate) 0.000395 ± 4.5e-05 M
  2-Phospho-D-glycerate => H2O + Phosphoenolpyruvate; inhibited by 2-Phosphoglycolate; rate law Competitive inhibition; pH 7.5, 25 °C; Ki(2-Phosphoglycolate) 0.0002 ± 2e-05 M, Km(2-Phospho-D-glycerate) 6.7e-06 ± 7e-07 M
  2-Phospho-D-glycerate => H2O + Phosphoenolpyruvate; inhibited by 2-Phosphoglycolate; rate law Competitive inhibition; pH 7.5, 30 °C; Km(2-Phospho-D-glycerate) 6.4e-06 ± 8e-07 M, Ki(2-Phosphoglycolate) 5.4e-05 ± 3e-06 M
Saccharomyces cerevisiae: phosphopyruvate hydratase (EC 4.2.1.11), ENO2 (P00925), ENO1 (P00924). Source: Stereospecificity of (E)- and (Z)-phosphoenol-alpha-ketobutyrate with chicken liver phosphoenolpyruvate carboxykinase and related phosphoenolpyruvate-utilizing enzymes (PMID 6277364).
  Phosphoenolpyruvate + H2O => 2-Phospho-D-glycerate; activated by Mn2+; inhibited by (Z)-Phosphoenol-2-ketobutyrate; rate law Competitive inhibition; pH 7.5, 25 °C; Ki((Z)-Phosphoenol-2-ketobutyrate) 1.1e-05 ± 2e-06 M, concentration(2-Phospho-D-glycerate) 0 to 0.001 M, concentration(Mn2+) 1e-05 M
  H2O + Phosphoenolpyruvate => 2-Phospho-D-glycerate; activated by Mg2+; inhibited by (Z)-Phosphoenol-2-ketobutyrate; rate law Competitive inhibition; pH 7.5, 25 °C; concentration(Mg2+) 0.0005 M, Ki((Z)-Phosphoenol-2-ketobutyrate) 7.6e-06 ± 1.5e-06 M, concentration(2-Phospho-D-glycerate) 0 to 0.001 M
Saccharomyces cerevisiae: phosphopyruvate hydratase (EC 4.2.1.11), ENO2 (P00925), ENO1 (P00924). Source: Mechanism of action of enolase: effect of the beta-hydroxy group on the rate of dissociation of the alpha-carbon-hydrogen bond (PMID 7006686).
  2-Phospho-D-glycerate => Phosphoenolpyruvate + H2O; inhibited by 3-Chloro 2-phospholactate; rate law Competitive inhibition; pH 7.8, 25 °C; Ki(3-Chloro 2-phospholactate) 0.0015 M, concentration(unknown compound) 0.005 to 0.1 mg/ml, concentration(3-Chloro 2-phospholactate) 0.0001 to 0.04 M
  2-Phospho-D-glycerate => Phosphoenolpyruvate + H2O; inhibited by 2-Phospho 3-chloro 3-butenoate; rate law Competitive inhibition; pH 7.8, 25 °C; Ki(2-Phospho 3-chloro 3-butenoate) 0.011 M, concentration(2-Phospho 3-chloro 3-butenoate) 0.0001 to 0.04 M, concentration(unknown compound) 0.005 to 0.1 mg/ml
Saccharomyces cerevisiae: phosphopyruvate hydratase (EC 4.2.1.11), ENO2 (P00925), ENO1 (P00924). Source: pH dependence of the reaction catalyzed by yeast Mg-enolase (PMID 9790688).
  2-Phospho-D-glycerate => H2O + Phosphoenolpyruvate; inhibited by Mg2+; rate law Substrate inhibition; pH 5.97; Km(Mg2+) 2.21e-05 M, Vmax 0.001632 katal g^-1, concentration(2-Phospho-D-glycerate) 0.002 M
  2-Phospho-D-glycerate => Phosphoenolpyruvate + H2O; inhibited by Mg2+; rate law Substrate inhibition; pH 6.24; Km(Mg2+) 2.15e-05 M, Ki(Mg2+) 0.0264 M, concentration(2-Phospho-D-glycerate) 0.002 M, Vmax 0.001852 katal g^-1
  2-Phospho-D-glycerate => Phosphoenolpyruvate + H2O; inhibited by Mg2+; rate law Substrate inhibition; pH 6.74; concentration(2-Phospho-D-glycerate) 0.002 M, Ki(Mg2+) 0.0083 M, Km(Mg2+) 2.18e-05 M, Vmax 0.001968 katal g^-1
  2-Phospho-D-glycerate => H2O + Phosphoenolpyruvate; inhibited by Mg2+; rate law Substrate inhibition; pH 7.26; Km(Mg2+) 2.2e-05 M, Vmax 0.001982 katal g^-1, concentration(2-Phospho-D-glycerate) 0.002 M, Ki(Mg2+) 0.0037 M
  2-Phospho-D-glycerate => Phosphoenolpyruvate + H2O; inhibited by Mg2+; rate law Substrate inhibition; pH 7.37; Ki(Mg2+) 0.0029 M, Vmax 0.001915 katal g^-1, Km(Mg2+) 2.22e-05 M, concentration(2-Phospho-D-glycerate) 0.002 M
  2-Phospho-D-glycerate => H2O + Phosphoenolpyruvate; inhibited by Mg2+; rate law Substrate inhibition; pH 8.02; Km(Mg2+) 2.09e-05 M, concentration(2-Phospho-D-glycerate) 0.002 M, Vmax 0.001612 katal g^-1, Ki(Mg2+) 0.0029 M
  2-Phospho-D-glycerate => Phosphoenolpyruvate + H2O; inhibited by Mg2+; rate law Substrate inhibition; pH 8.75; Vmax 0.001082 katal g^-1, Ki(Mg2+) 0.0064 M, concentration(2-Phospho-D-glycerate) 0.002 M, Km(Mg2+) 2.19e-05 M
  2-Phospho-D-glycerate => Phosphoenolpyruvate + H2O; inhibited by Mg2+; rate law Substrate inhibition; pH 9; Vmax 0.0007283 katal g^-1, concentration(2-Phospho-D-glycerate) 0.002 M, Km(Mg2+) 2.04e-05 M, Ki(Mg2+) 0.0088 M
  2-Phospho-D-glycerate => Phosphoenolpyruvate + H2O; inhibited by Mg2+; rate law Substrate inhibition; pH 9.25; concentration(2-Phospho-D-glycerate) 0.002 M, Ki(Mg2+) 0.0162 M, Km(Mg2+) 2.13e-05 M, Vmax 0.0004917 katal g^-1
  2-Phospho-D-glycerate => Phosphoenolpyruvate + H2O; inhibited by Mg2+; rate law Michaelis-Menten; pH 5.75; Km(2-Phospho-D-glycerate) 0.00021 M, concentration(Mg2+) 0.001 M, Vmax 0.001032 katal g^-1
  2-Phospho-D-glycerate => Phosphoenolpyruvate + H2O; inhibited by Mg2+; rate law Michaelis-Menten; pH 6.52; concentration(Mg2+) 0.001 M, Vmax 0.001895 katal g^-1, Km(2-Phospho-D-glycerate) 5.04e-05 M
  2-Phospho-D-glycerate => Phosphoenolpyruvate + H2O; inhibited by Mg2+; rate law Michaelis-Menten; pH 7.54; Vmax 0.001447 katal g^-1, Km(2-Phospho-D-glycerate) 3.29e-05 M, concentration(Mg2+) 0.001 M
  2-Phospho-D-glycerate => H2O + Phosphoenolpyruvate; inhibited by Mg2+; rate law Michaelis-Menten; pH 7.78; Vmax 0.001302 katal g^-1, concentration(Mg2+) 0.001 M, Km(2-Phospho-D-glycerate) 3.25e-05 M
  2-Phospho-D-glycerate => H2O + Phosphoenolpyruvate; inhibited by Mg2+; rate law Michaelis-Menten; pH 7.81; Vmax 0.001323 katal g^-1, Km(2-Phospho-D-glycerate) 3.35e-05 M, concentration(Mg2+) 0.001 M
  2-Phospho-D-glycerate => Phosphoenolpyruvate + H2O; inhibited by Mg2+; rate law Michaelis-Menten; pH 8.29; Vmax 0.001062 katal g^-1, concentration(Mg2+) 0.001 M, Km(2-Phospho-D-glycerate) 3.02e-05 M
  2-Phospho-D-glycerate => H2O + Phosphoenolpyruvate; inhibited by Mg2+; rate law Michaelis-Menten; pH 8.51; Km(2-Phospho-D-glycerate) 3.16e-05 M, concentration(Mg2+) 0.001 M, Vmax 0.0007733 katal g^-1
  2-Phospho-D-glycerate => Phosphoenolpyruvate + H2O; inhibited by Mg2+; rate law Michaelis-Menten; pH 8.75; Km(2-Phospho-D-glycerate) 3.62e-05 M, concentration(Mg2+) 0.001 M, Vmax 0.0005417 katal g^-1
  2-Phospho-D-glycerate => H2O + Phosphoenolpyruvate; inhibited by Mg2+; rate law Michaelis-Menten; pH 9; concentration(Mg2+) 0.001 M, Km(2-Phospho-D-glycerate) 3.05e-05 M, Vmax 0.0003917 katal g^-1
  2-Phospho-D-glycerate => Phosphoenolpyruvate + H2O; inhibited by Mg2+; rate law Michaelis-Menten; pH 9.25; Vmax 0.0001633 katal g^-1, Km(2-Phospho-D-glycerate) 3.4e-05 M, concentration(Mg2+) 0.001 M
  2-Phospho-D-glycerate => Phosphoenolpyruvate + H2O; inhibited by Mg2+; rate law Michaelis-Menten; pH 5.75; Vmax 0.0006783 katal g^-1, Km(2-Phospho-D-glycerate) 0.0001609 M
  2-Phospho-D-glycerate => H2O + Phosphoenolpyruvate; inhibited by Mg2+; rate law Michaelis-Menten; pH 6.24; Km(2-Phospho-D-glycerate) 5.85e-05 M, Vmax 0.0009734 katal g^-1
  2-Phospho-D-glycerate => H2O + Phosphoenolpyruvate; inhibited by Mg2+; rate law Michaelis-Menten; pH 6.54; Vmax 0.001135 katal g^-1, Km(2-Phospho-D-glycerate) 4.29e-05 M
  2-Phospho-D-glycerate => Phosphoenolpyruvate + H2O; inhibited by Mg2+; rate law Michaelis-Menten; pH 7.78; Vmax 0.000935 katal g^-1, Km(2-Phospho-D-glycerate) 3.24e-05 M
  2-Phospho-D-glycerate => Phosphoenolpyruvate + H2O; inhibited by Mg2+; rate law Michaelis-Menten; pH 8.02; Km(2-Phospho-D-glycerate) 3.15e-05 M, Vmax 0.0008367 katal g^-1
  2-Phospho-D-glycerate => Phosphoenolpyruvate + H2O; inhibited by Mg2+; rate law Michaelis-Menten; pH 8.51; Vmax 0.000645 katal g^-1, Km(2-Phospho-D-glycerate) 2.79e-05 M
  2-Phospho-D-glycerate => Phosphoenolpyruvate + H2O; inhibited by Mg2+; rate law Michaelis-Menten; pH 8.75; Vmax 0.0004617 katal g^-1, Km(2-Phospho-D-glycerate) 2.95e-05 M
  2-Phospho-D-glycerate => Phosphoenolpyruvate + H2O; inhibited by Mg2+; rate law Michaelis-Menten; pH 9.25; Km(2-Phospho-D-glycerate) 2.76e-05 M, Vmax 0.000185 katal g^-1
Saccharomyces cerevisiae: phosphopyruvate hydratase (EC 4.2.1.11), ERR2 (P0CX11). Source: The Saccharomyces cerevisiae enolase-related regions encode proteins that are active enolases (PMID 23359425).
  2-Phospho-D-glycerate => H2O + Phosphoenolpyruvate; cofactor Mg2+; rate law Michaelis-Menten; recombinant; pH 7.1; kcat 19.7 ± 0.2 s^-1, concentration(2-Phospho-D-glycerate) 3e-05 to 0.00099 M, Km(2-Phospho-D-glycerate) 4.482e-05 ± 1.5e-06 M, concentration(Mg2+) 0.0005 M, concentration(unknown compound) 4.2e-08 M
  2-Phospho-D-glycerate => H2O + Phosphoenolpyruvate; cofactor Mg2+; rate law Modified substrate inhibition; recombinant; pH 7.1; Km(Mg2+) 6.66e-05 ± 9.4e-06 M, concentration(unknown compound) 8.5e-08 M, concentration(Mg2+) 1e-05 to 0.009 M, concentration(2-Phospho-D-glycerate) 0.001 M, Ki(Mg2+) 0.000327 ± 7.4e-05 M
Saccharomyces cerevisiae: phosphopyruvate hydratase (EC 4.2.1.11), ERR3 (P42222). Source: The Saccharomyces cerevisiae enolase-related regions encode proteins that are active enolases (PMID 23359425).
  2-Phospho-D-glycerate => H2O + Phosphoenolpyruvate; cofactor Mg2+; rate law Michaelis-Menten; recombinant; pH 7.1; Km(2-Phospho-D-glycerate) 5.856e-05 ± 2.95e-06 M, concentration(Mg2+) 0.0005 M, kcat 19.4 ± 0.3 s^-1, concentration(2-Phospho-D-glycerate) 3e-05 to 0.00099 M
  2-Phospho-D-glycerate => H2O + Phosphoenolpyruvate; cofactor Mg2+; rate law Modified substrate inhibition; recombinant; pH 7.1; concentration(2-Phospho-D-glycerate) 0.001 M, concentration(Mg2+) 1e-05 ± 0.009 M, Ki(Mg2+) 0.000695 ± 0.0002 M, Km(Mg2+) 6.53e-05 ± 7.3e-06 M
Saccharomyces cerevisiae: phosphopyruvate hydratase (EC 4.2.1.11), ERR3 (P42222). Source: 1-Hydroxycyclopropane carboxylic acid phosphate: a potent inhibitor of enzymes metabolizing phosphoenolpyruvate (PMID 7023482).
  2-Phospho-D-glycerate => Phosphoenolpyruvate + H2O; inhibited by 1-Hydroxycyclopropane carboxylic acid; rate law Competitive inhibition; pH 8, 25 °C; Ki(1-Hydroxycyclopropane carboxylic acid) 8e-06 M
  2-Phospho-D-glycerate => Phosphoenolpyruvate + H2O; inhibited by L-Phospholactate; rate law Competitive inhibition; pH 8, 25 °C; Ki(L-Phospholactate) 0.0004 M
  2-Phospho-D-glycerate => H2O + Phosphoenolpyruvate; inhibited by 2-Phosphoglycolate; rate law Competitive inhibition; pH 8, 25 °C; Ki(2-Phosphoglycolate) 0.00071 M
Spinacia oleracea: phosphopyruvate hydratase (EC 4.2.1.11), eno (Q9LEE0). Source: Purification and comparative characterization of an enolase from spinach (PMID 16663518).
  2-Phospho-D-glycerate => H2O + Phosphoenolpyruvate; cofactor Mg2+; rate law Michaelis-Menten; pH 7.8, 22 °C; Vmax 0.001833 mol s^-1 g^-1, concentration(2-Phospho-D-glycerate) 0.0001 to 0.002 M, concentration(Mg2+) 0.001 M, Km(2-Phospho-D-glycerate) 5.5e-05 ± 1e-06 M
  2-Phospho-D-glycerate => H2O + Phosphoenolpyruvate; cofactor Mg2+; rate law Michaelis-Menten; pH 7.8, 22 °C; concentration(Mg2+) 0.0001 to 0.0025 M, Vmax 0.001833 mol s^-1 g^-1, Km(Mg2+) 6e-05 M, concentration(2-Phospho-D-glycerate) 0.001 M
  2-Phospho-D-glycerate => H2O + Phosphoenolpyruvate; inhibited by Cu2+; cofactor Mg2+; concentration(Enzyme) 0.0042 mg/ml, concentration(2-Phospho-D-glycerate) 0.001 M, IC50(Cu2+) 4.5e-06 M, concentration(Mg2+) 0.001 M
  2-Phospho-D-glycerate => H2O + Phosphoenolpyruvate; inhibited by Zn2+; cofactor Mg2+; concentration(Enzyme) 0.0042 mg/ml, concentration(Mg2+) 0.001 M, concentration(2-Phospho-D-glycerate) 0.001 M, IC50(Zn2+) 6.5e-06 M
  2-Phospho-D-glycerate => H2O + Phosphoenolpyruvate; inhibited by Cd2+; cofactor Mg2+; IC50(Cd2+) 3.7e-06 M, concentration(2-Phospho-D-glycerate) 0.001 M, concentration(Mg2+) 0.001 M, concentration(Enzyme) 0.0042 mg/ml
  2-Phospho-D-glycerate => Phosphoenolpyruvate + H2O; inhibited by Co2+; cofactor Mg2+; concentration(2-Phospho-D-glycerate) 0.001 M, IC50(Co2+) 1.3e-05 M, concentration(Enzyme) 0.0042 mg/ml, concentration(Mg2+) 0.001 M
  2-Phospho-D-glycerate => H2O + Phosphoenolpyruvate; inhibited by Mn2+; cofactor Mg2+; concentration(Enzyme) 0.0042 mg/ml, concentration(2-Phospho-D-glycerate) 0.001 M, concentration(Mg2+) 0.001 M, IC50(Mn2+) 1.6e-05 M
  2-Phospho-D-glycerate => Phosphoenolpyruvate + H2O; inhibited by Ni2+; cofactor Mg2+; concentration(2-Phospho-D-glycerate) 0.001 M, concentration(Enzyme) 0.0042 mg/ml, concentration(Mg2+) 0.001 M, IC50(Ni2+) 6.2e-05 M
Streptococcus mutans: phosphopyruvate hydratase (EC 4.2.1.11). Source: Inhibition of purified enolases from oral bacteria by fluoride (PMID 9227132).
  2-Phospho-D-glycerate => Phosphoenolpyruvate + H2O; inhibited by Phosphate, F-; rate law Competitive inhibition; pH 8.1, 37 °C; Ki(Phosphate) 0.0057 ± 0.0009 M, concentration(F-) 0 to 0.0005 M, concentration(2-Phospho-D-glycerate) 0.000167 to 0.00133 M, Vmax 0.0008467 ± 2.833e-05 katal g^-1, Km(2-Phospho-D-glycerate) 0.00023 ± 2e-05 M, Ki(F-) 4e-05 ± 4e-06 M, concentration(Phosphate) 0 to 0.005 M
Streptococcus mutans: phosphopyruvate hydratase (EC 4.2.1.11), eno (Q8DTS9). Source: Enolases from fluoride-sensitive and fluoride-resistant streptococci (PMID 7333671).
  2-Phospho-D-glycerate => Phosphoenolpyruvate + H2O; cofactor Mg2+; rate law Michaelis-Menten; pH 7.3, 25 °C; concentration(Mg2+) 0.002 M, Km(2-Phospho-D-glycerate) 0.00013 M, concentration(2-Phospho-D-glycerate) 0.00025 to 0.001 M
  2-Phospho-D-glycerate => H2O + Phosphoenolpyruvate; inhibited by Phosphate; cofactor Mg2+; rate law Competitive inhibition; pH 7.3, 25 °C; Ki(Phosphate) 0.0039 M, concentration(2-Phospho-D-glycerate) 0.00025 to 0.001 M, concentration(Mg2+) 0.002 M
  2-Phospho-D-glycerate => Phosphoenolpyruvate + H2O; inhibited by F-; cofactor Mg2+; rate law Competitive inhibition; pH 7.3, 25 °C; concentration(Mg2+) 0.002 M, Ki(F-) 0.00048 M, concentration(2-Phospho-D-glycerate) 0.00025 to 0.001 M
Streptococcus pneumoniae: phosphopyruvate hydratase (EC 4.2.1.11).
  2-Phospho-D-glycerate => H2O + Phosphoenolpyruvate; rate law Michaelis-Menten; recombinant; pH 7, 37 °C; concentration(2-Phospho-D-glycerate) 0.00025 to 0.012 M, Vmax 4.653e-08 M s^-1, Km(2-Phospho-D-glycerate) 0.0045 mol
Streptococcus pneumoniae: phosphopyruvate hydratase (EC 4.2.1.11), eno (Q97QS2). Source: Plasmin(ogen)-binding alpha-enolase from Streptococcus pneumoniae: crystal structure and evaluation of plasmin(ogen)-binding sites (PMID 15476816).
  2-Phospho-D-glycerate => Phosphoenolpyruvate + H2O; rate law Michaelis-Menten; recombinant; pH 7.5, 22 °C; concentration(unknown compound) 0.005 mg/ml, Km(2-Phospho-D-glycerate) 0.0075 M, Vmax 1.4e-08 M s^-1, concentration(2-Phospho-D-glycerate) 0.00025 to 0.125 M
Streptococcus pyogenes: phosphopyruvate hydratase (EC 4.2.1.11), eno (Q5XD01). Source: alpha-enolase, a novel strong plasmin(ogen) binding protein on the surface of pathogenic streptococci (PMID 9603964).
  2-Phospho-D-glycerate => H2O + Phosphoenolpyruvate; rate law Michaelis-Menten; recombinant; pH 7, 37 °C; Km(2-Phospho-D-glycerate) 0.001492 M, concentration(2-Phospho-D-glycerate) 0.009 to 0.035 M, Vmax 0.5208 M s^-1 g^-1
Streptococcus ratti: phosphopyruvate hydratase (EC 4.2.1.11).
  2-Phospho-D-glycerate => Phosphoenolpyruvate + H2O; rate law Competitive inhibition; recombinant; pH 7, 37 °C; concentration(2-Phospho-D-glycerate) 0.009 to 0.035 M, Ki(Sodium fluoride) 0.00085 M
Streptococcus ratti: phosphopyruvate hydratase (EC 4.2.1.11). Source: Isolation, characterization, and inhibition kinetics of enolase from Streptococcus rattus FA-1 (PMID 2318530).
  2-Phospho-D-glycerate => Phosphoenolpyruvate + H2O; rate law Michaelis-Menten; recombinant; pH 7, 37 °C; concentration(2-Phospho-D-glycerate) 0.009 to 0.035 M, Km(2-Phospho-D-glycerate) 0.00435 M
  2-Phospho-D-glycerate => Phosphoenolpyruvate + H2O; inhibited by Phosphate, F-; rate law Noncompetitive inhibition; recombinant; pH 7, 37 °C; concentration(F-) 0.0005 M, concentration(Phosphoenolpyruvate) 0.009 to 0.035 M, concentration(Phosphate) 0.002 M, Ki(F-) 0.00065 M
  2-Phospho-D-glycerate => H2O + Phosphoenolpyruvate; inhibited by Disodium fluorophosphate; rate law Noncompetitive inhibition; recombinant; pH 7, 37 °C; concentration(2-Phospho-D-glycerate) 0.009 to 0.035 M, Ki(Disodium fluorophosphate) 0.00054 M, concentration(Disodium fluorophosphate) 5e-05 to 0.001 M
Streptococcus salivarius: phosphopyruvate hydratase (EC 4.2.1.11). Source: Enolases from fluoride-sensitive and fluoride-resistant streptococci (PMID 7333671).
  2-Phospho-D-glycerate => Phosphoenolpyruvate + H2O; cofactor Mg2+; rate law Michaelis-Menten; pH 7.4, 25 °C; Km(2-Phospho-D-glycerate) 0.00024 M, concentration(2-Phospho-D-glycerate) 0.00025 to 0.001 M, concentration(Mg2+) 0.002 M
  2-Phospho-D-glycerate => Phosphoenolpyruvate + H2O; cofactor Mg2+; rate law Michaelis-Menten; pH 7.4, 25 °C; concentration(Mg2+) 0.002 M, concentration(2-Phospho-D-glycerate) 0.00025 to 0.001 M, Km(2-Phospho-D-glycerate) 0.00024 M
  2-Phospho-D-glycerate => Phosphoenolpyruvate + H2O; inhibited by Phosphate; cofactor Mg2+; rate law Competitive inhibition; pH 7.4, 25 °C; concentration(2-Phospho-D-glycerate) 0.00025 to 0.001 M, concentration(Mg2+) 0.002 M, Ki(Phosphate) 0.0045 M
  2-Phospho-D-glycerate => Phosphoenolpyruvate + H2O; inhibited by F-; cofactor Mg2+; rate law Competitive inhibition; pH 7.4, 25 °C; concentration(2-Phospho-D-glycerate) 0.00025 to 0.001 M, Ki(F-) 0.00088 M, concentration(Mg2+) 0.002 M
Streptococcus salivarius: phosphopyruvate hydratase (EC 4.2.1.11). Source: Inhibition of purified enolases from oral bacteria by fluoride (PMID 9227132).
  2-Phospho-D-glycerate => Phosphoenolpyruvate + H2O; inhibited by Phosphate, F-; rate law Competitive inhibition; pH 8.1, 37 °C; Vmax 0.003503 ± 0.000135 katal g^-1, Km(2-Phospho-D-glycerate) 0.00044 ± 4e-05 M, Ki(F-) 1.9e-05 ± 2e-06 M, concentration(F-) 0 to 0.0005 M, Ki(Phosphate) 0.0022 ± 0.0002 M, concentration(Phosphate) 0 to 0.005 M, concentration(2-Phospho-D-glycerate) 0.000167 to 0.00133 M
Streptococcus sanguis: phosphopyruvate hydratase (EC 4.2.1.11). Source: Enolases from fluoride-sensitive and fluoride-resistant streptococci (PMID 7333671).
  2-Phospho-D-glycerate => Phosphoenolpyruvate + H2O; cofactor Mg2+; rate law Michaelis-Menten; pH 7.7, 25 °C; Km(2-Phospho-D-glycerate) 0.00019 M, concentration(Mg2+) 0.002 M, concentration(2-Phospho-D-glycerate) 0.00025 to 0.001 M
  2-Phospho-D-glycerate => Phosphoenolpyruvate + H2O; inhibited by F-; cofactor Mg2+; rate law Competitive inhibition; pH 7.7, 25 °C; Ki(F-) 0.00083 M, concentration(Mg2+) 0.002 M, concentration(2-Phospho-D-glycerate) 0.00025 to 0.001 M
  2-Phospho-D-glycerate => Phosphoenolpyruvate + H2O; inhibited by Phosphate; cofactor Mg2+; rate law Competitive inhibition; pH 7.7, 25 °C; concentration(2-Phospho-D-glycerate) 0.00025 to 0.001 M, concentration(Mg2+) 0.002 M, Ki(Phosphate) 0.0039 M
Streptococcus sanguis: phosphopyruvate hydratase (EC 4.2.1.11), A0A024F8D9. Source: Inhibition of purified enolases from oral bacteria by fluoride (PMID 9227132).
  2-Phospho-D-glycerate => Phosphoenolpyruvate + H2O; inhibited by F-, Phosphate; rate law Competitive inhibition; pH 8.1, 37 °C; concentration(F-) 0 to 0.0005 M, Km(2-Phospho-D-glycerate) 0.00046 ± 6e-05 M, Vmax 0.005388 ± 0.0002667 katal g^-1, Ki(Phosphate) 0.008 ± 0.001 M, Ki(F-) 1.6e-05 ± 2e-06 M, concentration(2-Phospho-D-glycerate) 0.000167 to 0.00133 M, concentration(Phosphate) 0 to 0.005 M
Sus scrofa: phosphopyruvate hydratase (EC 4.2.1.11), ENO3 (Q1KYT0). Source: Purification and properties of gammagamma-enolase from pig brain (PMID 10071935).
  2-Phospho-D-glycerate => Phosphoenolpyruvate + H2O; tissue brain; rate law Michaelis-Menten; pH 7.2, 25 °C; concentration(Mg2+) 0.001 M, Km(2-Phospho-D-glycerate) 5e-05 M, concentration(2-Phospho-D-glycerate) 0.0001 to 0.005 M, concentration(unknown compound) 0.00466 mg/ml
  2-Phospho-D-glycerate => Phosphoenolpyruvate + H2O; tissue brain; rate law Michaelis-Menten; pH 7.2, 25 °C; Km(Mg2+) 0.0005 M, concentration(2-Phospho-D-glycerate) 0.001 M, concentration(Mg2+) 0.0001 to 0.005 M, concentration(unknown compound) 0.001 mg/ml
  H2O + Phosphoenolpyruvate => 2-Phospho-D-glycerate; tissue brain; rate law Michaelis-Menten; pH 7.2, 25 °C; concentration(Phosphoenolpyruvate) 0.0001 to 0.001 M, Km(Phosphoenolpyruvate) 0.00025 M, concentration(Mg2+) 0.001 M, concentration(unknown compound) 0.00333 mg/ml
Toxoplasma gondii: phosphopyruvate hydratase (EC 4.2.1.11), ENO2 (Q9BPL7). Source: Differential expression of two plant-like enolases with distinct enzymatic and antigenic properties during stage conversion of the protozoan parasite Toxoplasma gondii (PMID 11399076).
  2-Phospho-D-glycerate => H2O + Phosphoenolpyruvate; tissue tachyzoite; rate law Michaelis-Menten; recombinant; pH 7.2, 25 °C; Km(2-Phospho-D-glycerate) 7.77e-05 ± 4.9e-06 M, Vmax 1.487 ± 0.08 mol s^-1 g^-1, concentration(2-Phospho-D-glycerate) 0.0001 to 0.001 M
Toxoplasma gondii: phosphopyruvate hydratase (EC 4.2.1.11), ENO1 (Q9UAE6). Source: Differential expression of two plant-like enolases with distinct enzymatic and antigenic properties during stage conversion of the protozoan parasite Toxoplasma gondii (PMID 11399076).
  2-Phospho-D-glycerate => Phosphoenolpyruvate + H2O; tissue bradyzoite; rate law Michaelis-Menten; recombinant; pH 7.2, 25 °C; Vmax 0.5683 ± 0.01167 mol s^-1 g^-1, concentration(2-Phospho-D-glycerate) 0.0002 to 0.002 M, Km(2-Phospho-D-glycerate) 7.68e-05 ± 6.4e-06 M
  2-Phospho-D-glycerate => Phosphoenolpyruvate + H2O; tissue bradyzoite; concentration(2-Phospho-D-glycerate) 0.0002 to 0.002 M, Vmax 0.5183 ± 0.2783 mol s^-1 g^-1, Km(2-Phospho-D-glycerate) 8.16e-05 ± 3.4e-06 M
  2-Phospho-D-glycerate => Phosphoenolpyruvate + H2O; tissue bradyzoite; concentration(2-Phospho-D-glycerate) 0.0002 to 0.002 M, Vmax 0.245 ± 0.105 mol s^-1 g^-1, Km(2-Phospho-D-glycerate) 0.000382 ± 1.6e-05 M
  2-Phospho-D-glycerate => H2O + Phosphoenolpyruvate; tissue bradyzoite; Km(2-Phospho-D-glycerate) 0.0011 ± 3e-05 M, concentration(2-Phospho-D-glycerate) 0.0002 to 0.002 M, Vmax 0.3333 ± 0.035 mol s^-1 g^-1
Trachemys scripta: phosphopyruvate hydratase (EC 4.2.1.11), Q9W7L1. Source: Comparative studies on structural and catalytic properties of enolases (PMID 4998832).
  2-Phospho-D-glycerate => Phosphoenolpyruvate + H2O; tissue muscle; pH 6.95, 25 °C; concentration(2-Phospho-D-glycerate) 2e-05 to 0.0006 M, Km(2-Phospho-D-glycerate) 7e-05 M
Trypanosoma brucei: phosphopyruvate hydratase (EC 4.2.1.11).
  H2O + Phosphoenolpyruvate => 2-Phospho-D-glycerate; rate law Michaelis-Menten; recombinant; pH 7.6, 25 °C; concentration(Phosphoenolpyruvate) 8e-06 to 0.004 M, Km(Phosphoenolpyruvate) 0.000244 M
  2-Phospho-D-glycerate => Phosphoenolpyruvate + H2O; rate law Michaelis-Menten; pH 7.6, 25 °C; concentration(2-Phospho-D-glycerate) 3e-06 to 0.003 M, Km(2-Phospho-D-glycerate) 4.91e-05 M
  H2O + Phosphoenolpyruvate => 2-Phospho-D-glycerate; rate law Michaelis-Menten; pH 7.6, 25 °C; Km(Phosphoenolpyruvate) 0.000289 M, concentration(Phosphoenolpyruvate) 8e-06 to 0.004 M
  2-Phospho-D-glycerate => H2O + Phosphoenolpyruvate; rate law Substrate inhibition; recombinant; pH 7.6, 25 °C; concentration(2-Phospho-D-glycerate) 0.001 M, Km(Mg2+) 0.00045 M, Ki(Mg2+) 0.05 M, concentration(Mg2+) 0 to 0.16 M
  2-Phospho-D-glycerate => H2O + Phosphoenolpyruvate; rate law Substrate inhibition; pH 7.6, 25 °C; concentration(Mg2+) 0 to 0.16 M, Km(Mg2+) 0.00036 M, concentration(2-Phospho-D-glycerate) 0.001 M, Ki(Mg2+) 0.067 M
Trypanosoma brucei: phosphopyruvate hydratase (EC 4.2.1.11), Tb10.70.4740 (Q38BV6). Source: Kinetic characterization, structure modelling studies and crystallization of Trypanosoma brucei enolase (PMID 12869196).
  2-Phospho-D-glycerate => Phosphoenolpyruvate + H2O; rate law Michaelis-Menten; recombinant; pH 7.6, 25 °C; Km(2-Phospho-D-glycerate) 5.38e-05 M, concentration(2-Phospho-D-glycerate) 3e-06 to 0.003 M
Ustilago maydis: phosphopyruvate hydratase (EC 4.2.1.11), UMAG_03356 (A0A0D1E2E4). Source: Glycolysis in Ustilago maydis (PMID 18803552).
  2-Phospho-D-glycerate => Phosphoenolpyruvate + H2O; Vmax 1.667e-06 ± 6.667e-07 mol s^-1 g^-1, Vmax 2.5e-06 mol s^-1 g^-1, concentration(2-Phospho-D-glycerate) 0.001 M
  2-Phospho-D-glycerate => H2O + Phosphoenolpyruvate; concentration(2-Phospho-D-glycerate) 0.001 M, Vmax 2e-06 ± 1.167e-06 mol s^-1 g^-1
Xenopus laevis: phosphopyruvate hydratase (EC 4.2.1.11), eno1 (P08734). Source: Comparative studies on structural and catalytic properties of enolases (PMID 4998832).
  2-Phospho-D-glycerate => Phosphoenolpyruvate + H2O; tissue leg; pH 6.95, 25 °C; concentration(2-Phospho-D-glycerate) 2e-05 to 0.0006 M, Km(2-Phospho-D-glycerate) 6e-05 M
Zymomonas mobilis: phosphopyruvate hydratase (EC 4.2.1.11), eno (P33675). Source: Isolation and properties of the glycolytic enzymes from Zymomonas mobilis. The five enzymes from glyceraldehyde-3-phosphate dehydrogenase through to pyruvate kinase (PMID 3026343).
  2-Phospho-D-glycerate => Phosphoenolpyruvate + H2O; rate law Michaelis-Menten; recombinant; pH 7.5, 25 °C; Km(2-Phospho-D-glycerate) 8e-05 M, concentration(2-Phospho-D-glycerate) 0.0004 M, Vmax 0.002667 mol s^-1 g^-1